Delayed, Ovulation
Key event 532, AOP-Wiki

Level of organisation: Individual
Component: process abnormal ovulation (MP:0001928), action delayed

Part of:
- Xenobiotic Inhibition of Dopamine-beta-Hydroxylase and subsequent reduced fecundity (AOP 73, as key event)
- Alpha-noradrenergic antagonism leads to reduced fecundity via delayed ovulation (AOP 126, as key event)